glycine betaine degradation III (MetaCyc pathway; reactions matched in BKMS-react)

1. N,N-dimethylglycine + 2 oxidized ferredoxin + H2O = sarcosine + formaldehyde + 2 reduced ferredoxin + 2 H+
   enzyme: N,N-dimethylglycine/sarcosine dehydrogenase (ferredoxin) (EC 1.5.7.3)
   note: natural substrates, generic, protein
   ids: MetaCyc RXN-22744; BRENDA BR53447
2. sarcosine + 2 oxidized ferredoxin + H2O = glycine + formaldehyde + 2 reduced ferredoxin + 2 H+
   enzyme: N,N-dimethylglycine/sarcosine dehydrogenase (ferredoxin) (EC 1.5.7.3)
   note: natural substrates, generic, protein
   ids: MetaCyc RXN-22743; BRENDA BR53448
3. glycine betaine + NADH + H+ + O2 = N,N-dimethylglycine + formaldehyde + NAD+ + H2O
   enzyme: glycine betaine monooxygenase (EC 1.14.13.251)
   note: natural substrates
   ids: MetaCyc RXN-22705; BRENDA BR53455
4. 5,10-methylenetetrahydrofolate + glycine + H2O = tetrahydrofolate + L-serine
   enzyme: glycine hydroxymethyltransferase (EC 2.1.2.1) [Homo sapiens SHMT1, SHMT2; Mus musculus Shmt1, Shmt2; Saccharomyces cerevisiae S288C SHM2, SHM1; Escherichia coli K-12 glyA; Arabidopsis thaliana SHM4, SHM5, SHM6, SHM7, SHM1, SHM2, SHM3; Bacillus subtilis subsp. subtilis str. 168 glyA]
   note: natural substrates
   ids: KEGG R00945; MetaCyc GLYOHMETRANS-RXN; SABIO-RK 95; BRENDA BR40573
5. L-serine = 2-aminoprop-2-enoate + H2O
   enzyme: L-serine ammonia-lyase (EC 4.3.1.17) [Homo sapiens SDS, SDSL, SRR; Mus musculus Sds, Sdsl, Srr; Saccharomyces cerevisiae S288C CHA1, SDL1, YIL168W; Escherichia coli K-12 sdaA, sdaB, tdcB, tdcG; Arabidopsis thaliana SR; Bacillus subtilis subsp. subtilis str. 168 sdaAA, sdaAB]; no enzyme assigned
   note: a part of multi-step reaction   ec 4.3.1.17 (see R00220, R00590+R08698)   unclear reaction (see R00590+R08699); natural substrates
   ids: KEGG R00590; MetaCyc RXN-15125; BRENDA BR50833
6. 2-aminoprop-2-enoate = 2-iminopropanoate
   enzyme:  (EC SPONTANEOUS); tryptophanase (EC 4.1.99.1) [Escherichia coli K-12 tnaA]; tyrosine phenol-lyase (EC 4.1.99.2); L-serine ammonia-lyase (EC 4.3.1.17) [Homo sapiens SDS, SDSL, SRR; Mus musculus Sds, Sdsl, Srr; Saccharomyces cerevisiae S288C CHA1, SDL1, YIL168W; Escherichia coli K-12 sdaA, sdaB, tdcB, tdcG; Arabidopsis thaliana SR; Bacillus subtilis subsp. subtilis str. 168 sdaAA, sdaAB]; cysteine-S-conjugate beta-lyase (EC 4.4.1.13) [Homo sapiens KYAT1, KYAT3; Mus musculus Kyat1, Kyat3; Saccharomyces cerevisiae S288C IRC7, STR3; Escherichia coli K-12 malY, metC; Arabidopsis thaliana At3g57050; Bacillus subtilis subsp. subtilis str. 168 patB, metC]; L-cysteate sulfo-lyase (EC 4.4.1.25); L-cysteine desulfidase (EC 4.4.1.28) [Escherichia coli K-12 metC; Arabidopsis thaliana LCD]; L-cystine beta-lyase (EC 4.4.1.35) [Arabidopsis thaliana CORI3]
   note: natural substrates
   ids: MetaCyc RXN-15124; BRENDA BR50834
7. 2-iminopropanoate + H2O = pyruvate + NH3
   enzyme: 2-iminobutanoate/2-iminopropanoate deaminase (EC 3.5.99.10) [Homo sapiens RIDA; Mus musculus Rida; Escherichia coli K-12 ridA; Arabidopsis thaliana RIDA; Bacillus subtilis subsp. subtilis str. 168 ridA]; tryptophanase (EC 4.1.99.1) [Escherichia coli K-12 tnaA]; tyrosine phenol-lyase (EC 4.1.99.2); L-serine ammonia-lyase (EC 4.3.1.17) [Homo sapiens SDS, SDSL, SRR; Mus musculus Sds, Sdsl, Srr; Saccharomyces cerevisiae S288C CHA1, SDL1, YIL168W; Escherichia coli K-12 sdaA, sdaB, tdcB, tdcG; Arabidopsis thaliana SR; Bacillus subtilis subsp. subtilis str. 168 sdaAA, sdaAB]; cysteine-S-conjugate beta-lyase (EC 4.4.1.13) [Homo sapiens KYAT1, KYAT3; Mus musculus Kyat1, Kyat3; Saccharomyces cerevisiae S288C IRC7, STR3; Escherichia coli K-12 malY, metC; Arabidopsis thaliana At3g57050; Bacillus subtilis subsp. subtilis str. 168 patB, metC]; L-cysteate sulfo-lyase (EC 4.4.1.25); L-cysteine desulfidase (EC 4.4.1.28) [Escherichia coli K-12 metC; Arabidopsis thaliana LCD]; L-cystine beta-lyase (EC 4.4.1.35) [Arabidopsis thaliana CORI3]
   note: natural substrates
   ids: MetaCyc RXN-15127; BRENDA BR50835
Gene names in square brackets are Swiss-Prot proteins with that EC number.